cis-19-cis-37-C58oyl-ACP (cpd16914) in ModelSEED biochemistry

formula C69H131N2O8PRS, charge -1, mass 1179.0

Formed in:
- 9 NADH + 9 NADPH + 18 H+ + 9 Malonyl-acyl-carrierprotein- + cis-19-cis-37-C38oyl-ACP <=> 9 H2O + 9 NAD + 9 NADP + 9 CO2 + 9 ACP + cis-19-cis-37-C58oyl-ACP (rxn13461)
Consumed in:
- H2O + S-Adenosyl-L-methionine + cis-19-cis-37-C58oyl-ACP <=> S-Adenosyl-homocysteine + H+ + cis-37-C59oyl-ACP (rxn13494)